Organism: Drosophila melanogaster

Ligands in cell-cell communication lists:
- ds (Protein dachsous): listed by FlyPhoneDB, FlyPhoneDB2; HIPPO signaling pathway; high rank; annotation
- fj (Extracellular serine/threonine protein kinase four-jointed): listed by FlyPhoneDB, FlyPhoneDB2; HIPPO signaling pathway; high rank; annotation

Receptor: ft
Protein name: Cadherin-related tumor suppressor